Prolow-density lipoprotein receptor-related protein 1 (gene LRP1, UniProt Q07954, HMDBP07785, locus 12q13-q14); also called A2MR, APOER, Alpha-2-macroglobulin receptor, Apolipoprotein E receptor, CD91 antigen, LRP-1, LRP-515, LRP-85, LRPICD, Low-density lipoprotein receptor-related protein 1 515 kDa subunit, Low-density lipoprotein receptor-related protein 1 85 kDa subunit, Low-density lipoprotein receptor-related protein 1 intracellular domain

Organism: Homo sapiens
Location: Nucleus; Low-density lipoprotein receptor-related protein 1 intracellular domain:Cytoplasm
General function: Involved in calcium ion binding
Specific function: Endocytic receptor involved in endocytosis and in phagocytosis of apoptotic cells. Required for early embryonic development. Involved in cellular lipid homeostasis. Involved in the plasma clearance of chylomicron remnants and activated LRPAP1 (alpha 2-macroglobulin), as well as the local metabolism of complexes between plasminogen activators and their endogenous inhibitors. May modulate cellular events, such as APP metabolism, kinase-dependent intracellular signaling, neuronal calcium signaling as well as neurotransmission
Domains: EGF_CA (PF07645), Ldl_recept_a (PF00057), Ldl_recept_b (PF00058)

Associated metabolites:
Calcium; Exotoxin

Gene Ontology:
Component: cell part; membrane
Function: ion binding; cation binding; calcium ion binding; metal ion binding; binding

References:
PMID 19159218, PMID 16541075, PMID 16959974, PMID 16335952, PMID 15769472, PMID 17124247, PMID 3266596, PMID 7534747, PMID 9782078, PMID 2597675, PMID 1698775, PMID 2112085, PMID 1702392, PMID 11729193, PMID 11854294, PMID 11907044, PMID 12888553, PMID 12713657, PMID 15272003, PMID 10318830, PMID 10652313, PMID 11735395, PMID 16938309